Organism: Homo sapiens

Regulation collected from pathway and interaction resources:
1. AR (Androgen receptor) regulates transcription of [this gene product] [HTRIdb; PMID 20610535]
2. hsa-miR-17-5p targets the mRNA of [this gene product] [miRTarBase; PMID 19734348]
3. Binding partners, no direction known: MEGF10 [HPRD, SPIKE; PMID 12421765, 17145710]

Intercellular roles and location: intracellular

Target: ZNFX1
Identifier: Q9P2E3
Protein name: NFX1-type zinc finger-containing protein 1